Organism: Homo sapiens
Source: CollecTRI2
Regulator class: candidate transcription cofactor
Content: signed links from curated resources and from text mining of abstracts (ExTRI2); counts in brackets are statements of an increase or a decrease

Activated targets (3):
- POLI (DNA polymerase iota): ExTRI2; PMID 1458533
- RN7SK (RNA component of 7SK nuclear ribonucleoprotein): ExTRI2 (2 up, 0 down); PMID 7624363, 7891697
- ESR1 (estrogen receptor 1): ExTRI2; PMID 29069787

Repressed targets (3):
- CD274 (CD274 molecule): ExTRI2; PMID 30670970
- ERBB2 (erb-b2 receptor tyrosine kinase 2): ExTRI2 (0 up, 3 down); PMID 14660651, 29069787
- TBP (TATA-box binding protein): ExTRI2; PMID 19620725

Targets with no sign in the literature, given a positive sign by the database's default rules (4):
- EGFR (epidermal growth factor receptor): ExTRI2; PMID 14660651
- MYC (MYC proto-oncogene, bHLH transcription factor): TRRUST; PMID 12734418
- RB1 (RB transcriptional corepressor 1): TRRUST; PMID 12734418
- TP53 (tumor protein p53): TRRUST; PMID 12734418

Regulator: BDP1 (BDP1 general transcription factor IIIB subunit)
